Deregulated Wnt signaling pathways in the BM of ENU induced experimental leukemic mice
Aberrant Wnt Signaling Pathway in the Hematopoietic Stem/Progenitor Compartment in Experimental Leukemic Animal. Sukalpa Chattopadhyay, et al. J Cell Commun Signal. 2019 Mar;13(1):39-52. PMC6381377, F6

Schematic representation of deregulated Wnt signaling pathways in the BM of ENU induced experimental leukemic mice

Text mining of the figure suggests these Homo sapiens genes: WNT3A, WNT5A, CDH2, DKK1, ROR2, CTNNB1, CCND1
